Automatic matches of the figure's words to Homo sapiens gene names (unchecked): AR, ABO, AN

Paper: PMC8938628
Pathway figure: Design, synthesis and evaluation of 4,7-disubstituted 8-methoxyquinazoline derivatives as potential cytotoxic agents targeting Beta-catenin/TCF4 signaling pathway
